Extracellular vesicle-associated miRNAs are an adaptive response to gestational diabetes mellitus
Extracellular vesicle-associated miRNAs are an adaptive response to gestational diabetes mellitus. Soumyalekshmi Nair, et al. J Transl Med. 2021;19:360. PMC8377872, F5

Protein profile in skeletal muscle biopsies and their association with EV miRNAs in GDM. A–C miRNA gene target and gene ontology analysis for selected miRNAs. Gene ontology analysis for these gene targets showed enrichment for several biological processes. D Volcano plot showing differentially expressed proteins in skeletal muscles in GDM compared to NGT. The horizontal axis represents the log2 of fold change and the vertical axis represents the p-value. Each grey dot represents a protein with dots on the right of the zero are proteins upregulated while on the left are downregulated in GDM skeletal muscle. Each red dot represents proteins which are significantly differentially expressed with p value < 0.05. The proteins which are associated with diabetes and targeted by the exosome miRNAs on Pair Analysis are labelled. E On integration of EV miRNA and skeletal muscle protein expression profiles, we identified miRNA-targeted networks involved in regulation of skeletal muscle insulin signaling and glucose homeostasis. Each network displays the genes as nodes and the relationships between the nodes as lines. STAT 3 was identified to be a significant pathway targeting by multiple proteins (indicated by blue lines)

Text mining of the figure suggests these Homo sapiens genes: SOCAR, PRKCD, STXBP3, OGT, RAB11FIP2
